Organism: Saccharomyces cerevisiae S288C
EC: 3.5.1.19
Location: Cytoplasm. Nucleus. Peroxisome.
General function: Involved in catalytic activity
Specific function: Catalyzes the deamidation of nicotinamide, an early step in the NAD(+) salvage pathway. Positively regulates SIR2-mediated silencing and longevity by preventing the accumulation of intracellular nicotinamide, an inhibitor of SIR2, during times of stress. Acts also on nicotinyl hydroxamate

Reactions
Niacinamide + water => Nicotinic acid + Ammonium
water + Niacinamide <=> Nicotinic acid + Ammonium

Pathways
NAD metabolism (PW002421); Nicotinate and nicotinamide metabolism (ec00760)

Metabolites
Ammonia; Nicotinic acid; Niacinamide; Ammonium; water; Pyrazinecarboxamide

Gene Ontology
Function: catalytic activity
Process: metabolic process

References
PMID 9169869, PMID 17322287, PMID 11816029, PMID 6058082, PMID 4326215, PMID 12736687, PMID 14562095, PMID 14562106, PMID 14729974, PMID 18407956, PMID 17382284

Protein: Nicotinamidase (PNC1, YGL037C, UniProt P53184); also called Nicotine deamidase, NAMase